Pathway: dUMP biosynthesis
Organism: Wolbachia pipientis wMel

Class: Pyrimidine metabolism

Sub-pathway: dUMP from dCTP (dUTP route)
Step 1 of 2: dCTP deaminase, gene dcd (WD_0379), UniProt Q73I07, EC 3.5.4.13
  dCTP + H2O + H(+) = dUTP + NH4(+) [RHEA:22680]
  Evidence for the pathway: by sequence model
Step 2 of 2: Deoxyuridine 5'-triphosphate nucleotidohydrolase, gene dut (WD_0243), UniProt P61913, EC 3.6.1.23
  dUTP + H2O = dUMP + diphosphate + H(+) [RHEA:10248]
  Cofactors: Mg(2+)
  Function: This enzyme is involved in nucleotide metabolism: it produces dUMP, the immediate precursor of thymidine nucleotides and it decreases the intracellular concentration of dUTP so that uracil cannot be incorporated into DNA.
  Evidence for the pathway: by sequence model
